A mathematical model

Component uninfected
  values: s = 10 per day mm3, r = 0.03 per day, T_max = 1500 per mm3, mu_T = 0.02 per day, T = 1000 per mm3
  d(T)/dtime = s - mu_T * T + r * T * (1 - (T + T_1 + T_2) / T_max) - k_1 * V * T
Component latently_infected
  values: k_1 = 2.4e-05 mm3 per day, T_1 = 0 per mm3
  d(T_1)/dtime = k_1 * V * T - mu_T * T_1 - k_2 * T_1
Component actively_infected
  values: k_2 = 0.003 per day, mu_b = 0.24 per day, T_2 = 0 per mm3
  d(T_2)/dtime = k_2 * T_1 - mu_b * T_2
Component free_virus_particle
  values: mu_V = 2.4 per day, N = 1400, V = 0.001 per mm3
  d(V)/dtime = N * mu_b * T_2 - k_1 * V * T - mu_V * V
Component T_cell_population
  T_tot = T + T_1 + T_2

This is Dynamics of HIV infection of CD4+ T cells (CellML model, repository ModelEngineering/ExplorerSB).

Publication: PMID 8096155

This model has been built with the differential expressions in Perelson, Kirschner and de Boer's 1993 paper for the 1st model (perelson_1993a); where HIV does not infect precursor T-cell and thus rate of supply of CD4+ T cells from the precursors (parameter s) remains constant. This file is known to run in OpenCell and COR, and is set to the parameters in Table 1 of the paper. By changing the the parameters, the model will replicate all panels in figures 2 to 8. Note that in the paper, some figure diagrams are scaled logarithmically.
ABSTRACT: We examine a model for the interaction of HIV with CD4+ T cells that considers four populations: uninfected T cells, latently infected T cells, actively infected T cells, and free virus. Using this model we show that many of the puzzling quantitative features of HIV infection can be explained simply. We also consider effects of AZT on viral growth and T-cell population dynamics. The model exhibits two steady states, an uninfected state in which no virus is present and an endemically infected state, in which virus and infected T cells are present. We show that if N, the number of infectious virions produced per actively infected T cell, is less a critical value, Ncrit, then the uninfected state is the only steady state in the nonnegative orthant, and this state is stable. For N > Ncrit, the uninfected state is unstable, and the endemically infected state can be either stable, or unstable and surrounded by a stable limit cycle. Using numerical bifurcation techniques we map out the parameter regimes of these various behaviors. oscillatory behavior seems to lie outside the region of biologically realistic parameter values. When the endemically infected state is stable, it is characterized by a reduced number of T cells compared with the uninfected state. Thus T-cell depletion occurs through the establishment of a new steady state. The dynamics of the establishment of this new steady state are examined both numerically and via the quasi-steady-state approximation. We develop approximations for the dynamics at early times in which the free virus rapidly binds to T cells, during an intermediate time scale in which the virus grows exponentially, and a third time scale on which viral growth slows and the endemically infected steady state is approached. Using the quasi-steady-state approximation the model can be simplified to two ordinary differential equations the summarize much of the dynamical behavior. We compute the level of T cells in the endemically infected state and show how that level varies with the parameters in the model. The model predicts that different viral strains, characterized by generating differing numbers of infective virions within infected T cells, can cause different amounts of T-cell depletion and generate depletion at different rates. Two versions of the model are studied. In one the source of T cells from precursors is constant, whereas in the other the source of T cells decreases with viral load, mimicking the infection and killing of T-cell precursors. The latter gives more realistic predictions than the model with a constant source.
The original paper reference is cited below:
Dynamics of HIV infection of CD4+ T cells, Perelson, Kirschner, Boer, Mathematical Biosciences, 114, 81-125. PubMed ID: 8096155